Reaction: 1,2-Diacyl-sn-glycerol(16:1(9Z)/16:0) + Phosphatidylcholine(22:6(4Z,7Z,10Z,13Z,16Z,19Z)/20:5(5Z,8Z,11Z,14Z,17Z)) = 1-22:6(4Z,7Z,10Z,13Z,16Z,19Z)-2-lysophosphatidylcholine + Triacylglycerol (16:1(9Z)/16:0/20:5(5Z,8Z,11Z,14Z,17Z))
Not balanced or not checked.
Compounds:
- 1,2-Diacyl-sn-glycerol(16:1(9Z)/16:0) (MNXM1091520; biggM:12dgr1619Z160)
- Phosphatidylcholine(22:6(4Z,7Z,10Z,13Z,16Z,19Z)/20:5(5Z,8Z,11Z,14Z,17Z)) (MNXM1093821; biggM:pc226n3205n3)
- 1-22:6(4Z,7Z,10Z,13Z,16Z,19Z)-2-lysophosphatidylcholine (MNXM1091655; biggM:1agpc226)
- Triacylglycerol (16:1(9Z)/16:0/20:5(5Z,8Z,11Z,14Z,17Z)) (MNXM1094193; biggM:tag1619Z160205n3)

The same reaction in each source database:
- BiGG: 1-22:6(4Z,7Z,10Z,13Z,16Z,19Z)-2-lysophosphatidylcholine + Triacylglycerol (16:1(9Z)/16:0/20:5(5Z,8Z,11Z,14Z,17Z)) = 1,2-Diacyl-sn-glycerol(16:1(9Z)/16:0) + Phosphatidylcholine(22:6(4Z,7Z,10Z,13Z,16Z,19Z)/20:5(5Z,8Z,11Z,14Z,17Z))

Names: Phospholipid: diacylglycerol acyltransferase (16:1(9Z)/16:0/20:5(5Z,8Z,11Z,14Z,17Z))

Source identifiers: BiGG PLDAGAT_HDE_PALM_EPA_PC_7_c
MetaNetX MNXR161474
